Reaction: 4a-Hydroxytetrahydrobiopterin (MNXM1093208) = (6R)-L-erythro-6,7-dihydrobiopterin (MNXM730235) + H2O (WATER)
Not balanced or not checked.
Compounds:
- 4a-Hydroxytetrahydrobiopterin (MNXM1093208; biggM:hthbp)
- (6R)-L-erythro-6,7-dihydrobiopterin (MNXM730235; chebi:43120), C9H13N5O3, charge 0, SMILES C[C@H](O)[C@H](O)[C@H]1CNC2=NC(N)=NC(=O)C2=N1
- H2O (WATER; mnx:WATER), H2O, charge 0, SMILES [H]O[H]

The same reaction in each source database:
- BiGG: H2O H2O + 6,7-Dihydrobiopterin = 4a-Hydroxytetrahydrobiopterin

Names: 4a-hydroxytetrahydrobiopterin dehydratase

Source identifiers: BiGG HTHBDH_m
MetaNetX MNXR158939
